Regulator: hsa-miR-493-5p
Type: microRNA
Organism: Homo sapiens
Identifier: URS0000077AED_9606

Targets:
1. hsa-miR-493-5p (microRNA) represses the expression of FZD4 by post transcriptional regulation. PMID 22057916
2. hsa-miR-493-5p (microRNA) represses the expression of RHOC by post transcriptional regulation. PMID 22057916